ABHD17AP1 (Homo sapiens): relations recorded in Comparative Toxicogenomics Database

ABHD17AP1 is affected by temozolomide [PMID 31758290].